Organism: Homo sapiens
Specific function: Ca(2+)-regulated actin-binding protein which plays an important role in actin bundling (PubMed:29058690). May have a unique function in the morphogenesis of neuronal cells which form ganglia. Required for SREC1-mediated regulation of neurite-like outgrowth. Plays a role in regenerative sensory axon outgrowth and remodeling processes after peripheral injury in neonates. Involved in the formation of long fine actin-containing filopodia-like structures in fibroblast. Plays a role in ciliogenesis. In podocytes, controls lamellipodia formation through the regulation of EGF-induced diacylglycerol generation by PLCE1 and ARP2/3 complex assembly (PubMed:29058690).
Domains: Gelsolin (PF00626), VHP (PF02209)

Associated metabolites:
Diacylglycerol

Gene Ontology:
Biological process: actin filament organization; nervous system development; positive regulation of neuron projection development; cilium morphogenesis; actin filament severing; actin polymerization or depolymerization; barbed-end actin filament capping; positive regulation of lamellipodium assembly; regulation of diacylglycerol biosynthetic process
Cellular component: lamellipodium; cytoplasm; axon; actin filament; cell projection; actin cytoskeleton; neuron projection; focal adhesion
Molecular function: Arp2/3 complex binding; actin binding; actin filament binding; phosphatidylinositol-4,5-bisphosphate binding

References:
PMID 14702039, PMID 15489334, PMID 16541075, PMID 9664034, PMID 12034507, PMID 20393563

Protein: Advillin (gene AVIL, UniProt O75366, HMDBP12130); also called p92